Curated chemical-gene interactions, Comparative Toxicogenomics Database
Organism: Homo sapiens

The compound results in increased expression of mRNA:
- ABCC1, ABCC2, CASP10, CHST3, CYP24A1, EPO, GSTA4, NFKB2, NFKBIB, PTPN6, PTPRJ, TGFA, UGT2B7 (PMID 18351577)
- CHST5, CHST6, CHST7, CYP4F3, GSTP1, GSTT2, MGST2 (PMID 16369997)

The compound results in decreased expression of protein:
- CTNNB1 (PMID 16968061)

The compound results in decreased phosphorylation of protein:
- CTNNB1 (PMID 16968061)

The compound results in decreased expression of mRNA:
- EPHX1 (PMID 16369997)

The compound results in decreased activity of protein:
- GSK3B (PMID 16968061)

The compound results in increased expression of protein:
- GSK3B (PMID 16968061)

Compound: apple polyphenol extract (MeSH C526219)
